Candidate Homo sapiens genes, from OCR of the figure and alias matching: DNMT1, DNMT3B, DNMT3A, TDG

Caption: DNA methylation/demethylation enzymes. Methylation of the promoter regions of genes significantly suppresses transcription by direct inhibition of transcription factor binding and recruitment of methyl-CpG-binding proteins within their recognition sites of transcription factors. DNA methylation occurs at carbon 5 of cytosine (5-methylcytosine [5mC]) in CpG dinucleotides. DNMT1 maintains DNA methylation patterns during cell proliferation via methylation of a hemimethylated nascent DNA strand. DNMT3A and DNMT3B are required for genome-wide de novo methylation and play crucial roles in the establishment of DNA methylation patterns. Methylation by DNMTs is counterbalanced by DNA demethylation. TET oxidizes 5mC to 5-hydroxymethylcytosine (5hmC) and subsequently to 5-formyl cytosine (5fC) and 5-carboxy cytosine (5caC). The carboxyl group of 5caC is excised by TDG to restore cytosine. An active demethylation pathway through consecutive oxidation of 5-methylcytosine (5mC) mediated by TET proteins and subsequent BER in mammalian system DNA methylation dynamics. BER, base excision repair; CpG, cytosine-phosphate-guanine; DNMT1, DNA (cytosine-5-)-methyltransferase 1; TDG, thymine DNA glycolase; TET, ten-eleven translocation. To see this illustration in color, the reader is referred to the web version of this article at www.liebertpub.com/ars
Paper: Disturbed Flow-Induced Endothelial Proatherogenic Signaling Via Regulating Post-Translational Modifications and Epigenetic Events. Kyung-Sun Heo, et al. Antioxid Redox Signal. 2016 Sep 1;25(7):435-450. PMC5076483, F4
Pathway figure: Disturbed Flow-Induced Endothelial Proatherogenic Signaling Via Regulating Post-Translational Modifications and Epigenetic Events
